# G1/S-specific cyclin-D1 (CCND1, UniProt P24385)

Organism: Homo sapiens

## Function
Regulatory component of the cyclin D1-CDK4 (DC) complex that phosphorylates and inhibits members of the retinoblastoma (RB) protein family including RB1 and regulates the cell-cycle during G(1)/S transition. Phosphorylation of RB1 allows dissociation of the transcription factor E2F from the RB/E2F complex and the subsequent transcription of E2F target genes which are responsible for the progression through the G(1) phase. Hypophosphorylates RB1 in early G(1) phase. Cyclin D-CDK4 complexes are major integrators of various mitogenenic and antimitogenic signals. Also substrate for SMAD3, phosphorylating SMAD3 in a cell-cycle-dependent manner and repressing its transcriptional activity. Component of the ternary complex, cyclin D1/CDK4/CDKN1B, required for nuclear translocation and activity of the cyclin D-CDK4 complex. Exhibits transcriptional corepressor activity with INSM1 on the NEUROD1 and INS promoters in a cell cycle-independent manner.

## Reactions it takes part in
CCND1 => G1/S-specific cyclin-D1

## Regulation
Protein BTG2 inhibits (-) G1/S-specific cyclin-D1
G1/S-specific cyclin-D1 activates (+) RB1 - Phosphate
CDC2-PCNA-CCNB1-GADD45B complex activates (+) [G1/S-specific cyclin-D1:Cyclin-dependent kinase 4:Proliferating cell nuclear antigen]
Proliferating cell nuclear antigen activates (+) [G1/S-specific cyclin-D1:Cyclin-dependent kinase 4:Proliferating cell nuclear antigen]
[G1/S-specific cyclin-D1:Cyclin-dependent kinase 4:Proliferating cell nuclear antigen] activates (+) [Retinoblastoma-associated protein:Transcription factor E2F1]